Pathway figure: Signaling pathways triggered by GDNF activation of the RET transmembrane receptor
Paper: Regulation of germ line stem cell homeostasis. T.X. Garcia, et al. Anim Reprod. ;12(1):35-45. PMC5341791, Figure 3
Candidate Homo sapiens genes, from OCR of the figure and alias matching: GDNF, GFRA1, RET, GRB2, SRC, MYCN, ETV5, FOS, BCL6B

Caption: Signaling pathways triggered by GDNF activation of the RET transmembrane receptor. GDNF promotes cell cycle progression via binding to RET and its co-receptor GFRA1. RET phosphorylation activates SRC kinase family members (SFKs), in particular FYN kinase (). This in turn triggers the PI3K/AKT pathway to increase N-myc gene expression (). Another pathway initiated by the interaction of GDNF with RET/GFRA1 is the RAS-dependent canonical signaling pathway. This pathway ultimately upregulates the transcription factors Fos and ETV5, which themselves induce the expression of cyclins and stem cell-specific genes (; ).
